# Ocular coloboma
KEGG disease H01114
Category: Congenital malformation

Ocular coloboma is a congenital and common malformation which includes a deficiency of the structures of the eye, such as the iris, retina, choroid, or optic disc. It is usually inherited as an autosomal dominant disorder, although autosomal recessive inheritance also occurs. Paired box gene 6 (PAX6), a member of the paired box family of transcription factors, has been identified as a key regulator of eye development. Currently around 500 mutations of PAX6 have been reported. And most PAX6 nonsense mutations lead to aniridia, while missense mutations are related to foveal hypoplasia, congenital cataracts, or anterior segment anomalies. Recently, it has been reported that mutation of SALL2 causes recessive ocular coloboma.

[Genes]
  PAX6 (paired box 6)
  SALL2 (spalt like transcription factor 2)
  YAP1 (Yes1 associated transcriptional regulator)

[Subgroups]
  Coloboma of iris choroid and retina (COI)
  Coloboma of optic nerve (COLON)
  Optic nerve hypoplasia
  Microphthalmia with coloboma

[Classification]
  Human diseases in ICD-11 classification > 20 Developmental anomalies > Structural developmental anomalies primarily affecting one body system > Structural developmental anomalies of the eye, eyelid or lacrimal apparatus > LA11  Structural developmental anomalies of the anterior segment of eye

[Cross-references]
  ICD-11: LA11
  MeSH: D003103
  OMIM: 120430 120433 216820

[References]
  Kumar K et al. PAX6 gene analysis in irido-fundal coloboma. Mol Vis 17:1414-9 (2011)
  Gopal L. A clinical and optical coherence tomography study of choroidal colobomas. Curr Opin Ophthalmol 19:248-54 (2008) doi:10.1097/ICU.0b013e3282fc2604
  Azuma N et al. Mutations of the PAX6 gene detected in patients with a variety of optic-nerve malformations. Am J Hum Genet 72:1565-70 (2003) doi:10.1086/375555
  Kelberman D et al. Mutation of SALL2 causes recessive ocular coloboma in humans and mice. Hum Mol Genet 23:2511-26 (2014) doi:10.1093/hmg/ddt643
  Williamson KA et al. Heterozygous loss-of-function mutations in YAP1 cause both isolated and syndromic optic fissure closure defects. Am J Hum Genet 94:295-302 (2014) doi:10.1016/j.ajhg.2014.01.001
